Organism: Homo sapiens

Complexes listed under this subunit:
- [this subunit] x2 [PDB; PDB:7lj4, PDB:4ruf, PDB:7lj5, PDB:7lja, PDB:4i9w, PDB:4wfe, PDB:4wff, PDB:7ljb]

Subunit: KCNK4